Pathway figure: IL-1 family cytokines regulate NK-cell responses
Paper: The Effect of Unconventional Cytokine Combinations on NK-Cell Responses to Viral Infection. David E. Ochayon, et al. Front Immunol. 2021;12:645850. PMC8017335, F2
Automatic matches of the figure's words to Homo sapiens gene names (unchecked): IL33, STAT4, ATF2

Caption: IL-1 family cytokines regulate NK-cell responses. The combined stimulation of IL-12 stimulated NK cell with: (A) IL-33 mediates the activation of p38 pathway which resulted in enhanced IFN-γ and TNF-α expression. (B) In contrast, IL-37 was shown to inhibit p38 MAPK signaling pathway which resulted in reduced IFN-γ expression.
